EC 4.1.3.46: (R)-citramalyl-CoA lyase (BRENDA)
Synonyms: CCL, CclA, citramalyl-CoA lyase

Protein in Chloroflexus aurantiacus: studied in [Friedmann 2006, Friedmann 2007]
Natural substrates and products in Chloroflexus aurantiacus: (3R)-citramalyl-CoA -> acetyl-CoA + pyruvate (the enzyme is involved in the autotrophic 3-hydroxypropionate cycle, that results in the fixation of two molecules of bicarbonate into one molecule of glyoxylate) [Friedmann 2007]
Substrates and products in Chloroflexus aurantiacus: (3R)-citramalyl-CoA -> acetyl-CoA + pyruvate [Friedmann 2006, Friedmann 2007]; (3R)-citramalyl-CoA -> acetyl-CoA + pyruvate (no activity with (3S)-citramalyl-CoA, , D-malyl-CoA, or L-malyl-CoA. cf. EC 4.1.3.25, (S)-citramalyl-CoA lyase) [Friedmann 2007]
Metals and ions in Chloroflexus aurantiacus: Co2+ (enzyme activity is stimulated by divalent cations in the order Mn2+, Co2+ > Ni2+ > Mg2+) [Friedmann 2007]; copper (the recombinant enzyme contains 0.5 mol of zinc per mol of native enzyme. Additionally, 0.2 mol copper per mol native protein and traces of iron are detected) [Friedmann 2007]; Mg2+ (dependent) [Friedmann 2007]; Mg2+ (enzyme activity is stimulated by divalent cations in the order Mn2+, Co2+ > Ni2+ > Mg2+) [Friedmann 2007]; Mn2+ (enzyme activity is stimulated by divalent cations in the order Mn2+, Co2+ > Ni2+ > Mg2+. The addition of both 4 mM dithioerythritol and 4 mM Mn2+ enhances the enzyme activity approximately 10fold compared to the results of an assay lacking dithioerythritol and Mn2+) [Friedmann 2007]; no stimulation is obtained after the addition of Ca2+ [Friedmann 2007]; Ni2+ (enzyme activity is stimulated by divalent cations in the order Mn2+, Co2+ > Ni2+ > Mg2+) [Friedmann 2007]; Zinc (the recombinant enzyme contains 0.5 mol of zinc per mol of native enzyme. Additionally, 0.2 mol copper per mol native protein and traces of iron are detected) [Friedmann 2007]
Activators (+) in Chloroflexus aurantiacus: dithioerythritol (4 mM, enhances the enzyme activity about threefold. The addition of both 4 mM dithioerythritol and 4 mM Mn2+ enhances the enzyme activity approximately 10fold compared to the results of an assay lacking dithioerythritol and Mn2+) [Friedmann 2007]; up-regulated severalfold during autotrophic growth [Friedmann 2007]
Inhibitors (-) in Chloroflexus aurantiacus: EDTA (activity is completely restored by the addition of excess Mn2+) [Friedmann 2007]; iodoacetamide (in the absence of dithiothreitol, the addition of iodoacetamide (4 mM) results in complete loss of activity) [Friedmann 2007]; Zn2+ [Friedmann 2007]
KM in Chloroflexus aurantiacus: 0.07 mM for (3R)-citramalyl-CoA (pH 7.0, 55°C) [Friedmann 2007]
kcat in Chloroflexus aurantiacus: 1.7 s-1 for (3R)-citramalyl-CoA (pH 7.0, 55°C) [Friedmann 2007]
Specific activity in Chloroflexus aurantiacus: 1.5 µmol/min/mg (recombinant enzyme) [Friedmann 2006]; 0.02 µmol/min/mg (recombinant enzyme) [Friedmann 2007]; 1.52 µmol/min/mg (pH 7.0, 55°C, purified enzyme) [Friedmann 2007]
Subunits in Chloroflexus aurantiacus: homodimer (2 * 34000, SDS-PAGE) [Friedmann 2007]
Molecular weight in Chloroflexus aurantiacus: 34000 Da (2 * 34000, SDS-PAGE) [Friedmann 2007]; 65000 Da (gel filtration) [Friedmann 2007]; 68000 Da (SDS-PAGE) [Friedmann 2007]
pH optimum in Chloroflexus aurantiacus: 7 (at 55°C) [Friedmann 2007]
pH range in Chloroflexus aurantiacus: 6.3-7.6 (half-maximal activities at pHs of 6.3 and 7.6) [Friedmann 2007]
Temperature optimum in Chloroflexus aurantiacus: 55 °C (assay at) [Friedmann 2007]
Storage in Chloroflexus aurantiacus: 4°C, pH 7.0, no significant loss of activity [Friedmann 2007]; frozen for months in the presence of 10% glycerol (v/v) without significant loss of activity [Friedmann 2007]
Cloning in Chloroflexus aurantiacus: expressed in Escherichia coli [Friedmann 2007]; expression in Escherichia coli [Friedmann 2007]
Purification in Chloroflexus aurantiacus: ammonium sulfate precipitation, gel filtration, and Mono Q chromatography [Friedmann 2006]
Names used in Chloroflexus aurantiacus: CCL [Friedmann 2007]

Protein in Aspergillus terreus: A0A172MLA1 [Chen 2016]
Natural substrates and products in Aspergillus terreus: citramalyl-CoA -> acetyl-CoA + pyruvate [Chen 2016]
Function in Aspergillus terreus: metabolism (the enzyme is involved in the catabolic pathway of itaconic acid) [Chen 2016]
Expression in Aspergillus terreus: up-regulated (upregulated at both transcription and protein levels When 40 g/l of exogenous itaconic acid is added into the medium at the beginning of fermentation) [Chen 2016]
Cloning in Aspergillus terreus: expression in Escherichia coli BL21 (DE3) [Chen 2016]
Names used in Aspergillus terreus: CclA [Chen 2016]; citramalyl-CoA lyase [Chen 2016]

Protein in Chloroflexus aurantiacus DSM 636: studied in [Friedmann 2007]
Natural substrates and products in Chloroflexus aurantiacus DSM 636: (3R)-citramalyl-CoA -> acetyl-CoA + pyruvate (the enzyme is involved in the autotrophic 3-hydroxypropionate cycle, that results in the fixation of two molecules of bicarbonate into one molecule of glyoxylate) [Friedmann 2007]
Substrates and products in Chloroflexus aurantiacus DSM 636: (3R)-citramalyl-CoA -> acetyl-CoA + pyruvate [Friedmann 2006, Friedmann 2007]; (3R)-citramalyl-CoA -> acetyl-CoA + pyruvate (no activity with (3S)-citramalyl-CoA, , D-malyl-CoA, or L-malyl-CoA. cf. EC 4.1.3.25, (S)-citramalyl-CoA lyase) [Friedmann 2007]

Protein in Chloroflexus aurantiacus OK-70-fl / DSM 636: studied in [Friedmann 2006]
Substrates and products in Chloroflexus aurantiacus OK-70-fl / DSM 636: (3R)-citramalyl-CoA -> acetyl-CoA + pyruvate [Friedmann 2006]

Protein in Aspergillus terreus LYT10: A0A172MLA1 [Chen 2016]
Natural substrates and products in Aspergillus terreus LYT10: citramalyl-CoA -> acetyl-CoA + pyruvate [Chen 2016]

References:
[Friedmann 2006] Friedmann, S.; Alber, B.E.; Fuchs, G. Properties of succinyl-coenzyme A:D-citramalate coenzyme A transferase and its role in the autotrophic 3-hydroxypropionate cycle of Chloroflexus aurantiacus (2006), J. Bacteriol., 188, 6460-6468.
[Friedmann 2007] Friedmann, S.; Alber, B.E.; Fuchs, G. Properties of R-citramalyl-coenzyme A lyase and its role in the autotrophic 3-hydroxypropionate cycle of Chloroflexus aurantiacus (2007), J. Bacteriol., 189, 2906-2914.
[Chen 2016] Chen, M.; Huang, X.; Zhong, C.; Li, J.; Lu, X. Identification of an itaconic acid degrading pathway in itaconic acid producing Aspergillus terreus (2016), Appl. Microbiol. Biotechnol., 100, 7541-7548 .